Organism: Arabidopsis thaliana
Source: AraCyc PMN 17

Steps:
1. (2E,6E)-farnesyl pyrophosphate + 5 isopentenyl pyrophosphate => all-trans-octaprenyl pyrophosphate + 5 pyrophosphate (EC 2.5.1.90)
   enzyme: all-trans-octaprenyl diphosphate synthase, encoded by SPS1 (AT1G78510); located in endoplasmic reticulum; evidence: PMID 12437513, 15653808, 15784989. Note: The Arabidopsis thaliana SPS1 gene was shown to encode a protein with polyprenyl diphosphate synthase activity [PMID 12437513, 15653808]. This was assessed both by phenotypical complementation of the Schizosaccharomyces pombe mutant strain Δdps1 and Δdls1 [PMID 15653808] (note that the recombinant protein was a 45-aminoacid mitochondrial targeting signal from Ppt1, which is known to be located in the mitochondria) and the purification and assay of a recombinant form of the protein [PMID 12437513]. In the latter experiment, it was shown that the enzyme can use FPP or GGPP as substrate and catalyzes the formation of a variety of polyprenyl diphosphate products ranging from C25 (geranylgeranyl pyrophosphate) to C45 (all-trans-nonaprenyl diphosphate) (SPP) but the majority is released as SPP especially when GGPP is used as the substrate [PMID 12437513]. Further enzyme characterization demonstrated that GGPP is preferred as a substrate over FPP [PMID 12437513]. Arabidopsis thaliana possesses two isozymes that catalyze the same reaction. SPS2 supplies the precursor of the plastoquinone side-chain, while SPS1 contributes to the biosynthesis of the ubiquinone side-chain [PMID 15784989].
   enzyme: all-trans-octaprenyl-diphosphate synthase, encoded by AT1G36623
   enzyme: all-trans-octaprenyl diphosphate synthase, encoded by SPS2 (AT1G17050); located in chloroplast; evidence: PMID 15653808, 12437513, 15784989. Note: The Arabidopsis thaliana SPS2 gene was shown to encode a protein with polyprenyl diphosphate synthase activity [PMID 15653808]. This was assessed by phenotypical complementation of the Schizosaccharomyces pombe mutant strains Δdps1 and Δdls1 [PMID 15653808] (note that the recombinant protein was a 45-aminoacid mitochondrial targeting signal from Ppt1, which is known to be located in the mitochondria) and the purification and assay of a recombinant form of the protein [PMID 12437513]. Arabidopsis thaliana possesses two isozymes that catalyze the same reaction. SPS2 supplies the precursor of the plastoquinone side-chain, while SPS1 contributes to the biosynthesis of the ubiquinone side-chain [PMID 15784989]. Characterization of the enzyme in vitro shows that SPS2 can use FPP or GGPP as substrates and catalyzes the formation of a variety of polyprenyl diphosphate products ranging from C25 (geranylgeranyl pyrophosphate) to C45 (all-trans-nonaprenyl diphosphate) (SPP) but the majority is released as SPP [PMID 15784989], especially when GGPP is used as the substrate. GGPP is the preferred substrate over FPP for SPS2 [PMID 15784989] and SPS1[PMID 12437513]

Genes (3): SPS1, AT1G36623, SPS2

The pathway described above is: all-trans-octaprenyl pyrophosphate biosynthesis

Identifier: PWY-5783
Pathway class: All-trans Polyprenyl Diphosphate Biosynthesis
Linked pathways: (2E,6E)-farnesyl pyrophosphate -> trans, trans-farnesyl pyrophosphate biosynthesis
References: PMID 7022156

Summary:
Supporting evidence for this pathway in Arabidopsis thaliana col: This pathway is on the list of Accept-If-Predicted Pathways (AIPP) generated for the COMET project, which includes pathways that are present widely throughout the plant kingdom. The AIPP list contains pathways that are automatically accepted if they are predicted for any plant species database. However, AIPP pathways are not automatically imported into databases if they are not predicted by the Pathologic program. Summary from MetaCyc: In this pathway multiple units of isopentenyl pyrophosphate (IPP) undergo a series of polymerizations to form a polyisoprenoid chain. The sequential addition of isoprenyl units to (2E,6E)-farnesyl pyrophosphate is performed by polyprenyl diphosphate synthase enzymes such as the Escherichia coli enzyme octaprenyl diphosphate synthase. Additional isoprenoid units are added to a maximal length that is determined by the specific enzyme. Most organisms generate polyprenyl chains of predominantly one length. Once completed, the polyprenyl chain is incorporated into other molecules, such as quinones. The enzyme that attaches the polyprenyl chain to the quinone precursor molecule does not have a preference towards a particular length. Thus, the length of the polyprenyl chain in the mature quinone molecule is determined by the predominant polyprenyl diphosphate synthase enzyme of the organism. In most organisms there is one type of a predominant quinone, with a specific polyprenyl chain length. However, most organisms also have minor amounts of quinones with a different polyprenyl chain length. Quinones containing chains of 8 prenyl units are found in all kingdoms of life. They are particularly common among the Archaea (in the form of menaquinone-8) and the Enterobacteriaceae. For a review detailing the distribution of polyprenyl chain length in different bacteria, see [PMID 7022156]. In Escherichia coli the initial addition of two isoprenyl units to form (2E,6E)-farnesyl pyrophosphate is catalyzed by geranyl diphosphate/farnesyl diphosphate synthase, encoded by EG10508. Additional isoprenoid units are added sequentially to a maximal length of 8 units by octaprenyl diphosphate synthase, encoded by EG10017.
